Relations of Homo sapiens USF3 in Comparative Toxicogenomics Database, through Pathway Commons
Pathway Commons computed the links between genes from records about chemicals. Many just mean that two genes share a chemical or a treatment in the cited papers.

USF3 has its state changed by CXCL8 [PMID 25435355, 28238931]; HSPA1A [PMID 25435355, 31730894].
USF3 is affected by (+)-catechin [PMID 24763279]; Arsenic [PMID 25304211]; Lactic Acid [PMID 30851411]; N(alpha)-methyl-L-tryptophan [PMID 31054353]; aflatoxin B1 [PMID 22100608, 27153756, 30157460]; all-trans-retinoic acid [PMID 33167477]; benzo[a]pyrene [PMID 25435355, 30157460]; butanal [PMID 26079696]; cisplatin [PMID 27594783]; crotonaldehyde [PMID 20471460]; dicrotophos [PMID 28302478]; hydralazine [PMID 17183730]; paracetamol [PMID 21420995, 29067470]; urethane [PMID 28818685]; valproic acid [PMID 17183730, 23179753, 28001369, 29154799].